Signaling mediated by p38-gamma and p38-delta

Organism: Homo sapiens
Source: NCI-Nature Pathway Interaction Database p38gammadeltapathway

Outcomes:
- G2/M transition checkpoint: activators (+): p38 gamma (MAPK12) {active, O-phospho-L-threonine at 183, O4'-phospho-L-tyrosine at 185}

Steps (the source gives no order; links and order are inferred where one step's product is used by another):

(1)
MLK7 (MAP3K20) => MLK7 (MAP3K20) {active, phosphorylated residue}
Catalyst: PKN (PKN1) {active}
Activators (+): the process hyperosmotic response
References, PMID: 12761180
Next: step 2

(2)
MKK6 (MAP2K6) => MKK6 (MAP2K6) {active, O-phospho-L-serine at 207, O-phospho-L-threonine at 211}
Catalyst: MLK7 (MAP3K20) {active, phosphorylated residue}
References, PMID: 11042189, 14697338
Next: step 3

(3)
p38 gamma (MAPK12) => p38 gamma (MAPK12) {active, O-phospho-L-threonine at 183, O4'-phospho-L-tyrosine at 185}
Catalyst: MKK6 (MAP2K6) {active, O-phospho-L-serine at 207, O-phospho-L-threonine at 211}
References, PMID: 9790884
Next: step 4, step 5, step 6, G2/M transition checkpoint

(4)
Cyclin D1 (CCND1) => Cyclin D1 (CCND1) {inactive}
Catalyst: p38 gamma (MAPK12) {active, O-phospho-L-threonine at 183, O4'-phospho-L-tyrosine at 185}
Activators (+): the process response to hypoxia
References, PMID: 10438538

(5) Complex assembly
SNTA1 + p38 gamma (MAPK12) {active, O-phospho-L-threonine at 183, O4'-phospho-L-tyrosine at 185} => p38 gamma/SNTA1 {active}
Where:
  p38 gamma/SNTA1 {active} = complex of SNTA1 {O-phospho-L-serine at 193, O-phospho-L-serine at 201}, p38 gamma (MAPK12) {O-phospho-L-threonine at 183, O4'-phospho-L-tyrosine at 185}
References, PMID: 10212242

(6)
Tau (MAPT) => Tau (MAPT) {O-phospho-L-threonine at 181, O-phospho-L-serine at 202, O-phospho-L-threonine at 205, O-phospho-L-serine at 396, O-phospho-L-serine at 422}
Catalyst: p38 gamma (MAPK12) {active, O-phospho-L-threonine at 183, O4'-phospho-L-tyrosine at 185}
Activators (+): the process response to hypoxia
References, PMID: 9202310, 9199504

(7)
p38 delta (MAPK13) => p38 delta (MAPK13) {active, O-phospho-L-threonine at 180, O4'-phospho-L-tyrosine at 182}
Catalyst: MKK3 (MAP2K3) {active, O-phospho-L-serine at 218, O-phospho-L-threonine at 222}
References, PMID: 9790884
Next: step 8, step 9, step 10

(8)
Stathmin (STMN1) => Stathmin (STMN1) {O-phospho-L-serine at 25, O-phospho-L-serine at 38}
Catalyst: p38 delta (MAPK13) {active, O-phospho-L-threonine at 180, O4'-phospho-L-tyrosine at 182}
References, PMID: 9731215

(9)
Tau (MAPT) => Tau (MAPT) {O-phospho-L-threonine at 181, O-phospho-L-serine at 202, O-phospho-L-threonine at 205, O-phospho-L-serine at 396, O-phospho-L-serine at 422}
Catalyst: p38 delta (MAPK13) {active, O-phospho-L-threonine at 180, O4'-phospho-L-tyrosine at 182}
References, PMID: 9202310, 9199504

(10)
eEF2K => eEF2K {inactive, O-phospho-L-serine at 359}
Catalyst: p38 delta (MAPK13) {active, O-phospho-L-threonine at 180, O4'-phospho-L-tyrosine at 182}
References, PMID: 11500363

Participating genes (11): CCND1, EEF2K, MAP2K3, MAP2K6, MAP3K20, MAPK12, MAPK13, MAPT, PKN1, SNTA1, STMN1